Nsd3 (MGI:MGI:2142581)
Organism: Mus musculus
Type: Gene Ontology causal activity model

Annotated activities:
- Nsd3 has histone H3K27 methyltransferase activity [direct assay: PMID 16682010]
- Nsd3 has histone H3K4 methyltransferase activity [direct assay: PMID 16682010]
- Nsd3 acts causally upstream of or within negative regulation of DNA-templated transcription [direct assay: PMID 16682010]